MYL7 (myosin, light chain 7, regulatory)
Signalling relations curated in SPIKE. Organism: Homo sapiens.

Member of: RLC (nonmuscle) (family)